AT5G16340, probable acyl-activating enzyme 6 (Arabidopsis thaliana)
============================================================

Lipid-related gene in the LIPID MAPS Proteome Database (LMP010961). Gene ID 831495. UniProt Q9FFE9.

Synonyms: MQK4.6; MQK4_6
Alternate names: probable acyl-activating enzyme 6
EC Number: 6.2.1.-
Function: May act as an acid--thiol ligase that activates carboxylic acids by forming acyl-CoAs. {ECO:0000250}.
Similarity: Belongs to the ATP-dependent AMP-binding enzyme family. {ECO:0000305}.
Tissue Specificity: Expressed at low levels in roots, leaves, stems and developing seeds. {ECO:0000269 PubMed:12805634}.
BioCyc pathways: benzoate biosynthesis I (CoA-dependent, beta-oxidative); benzoate degradation II (aerobic and anaerobic)
GO function: ligase activity (IEA)
GO process: fatty acid metabolic process (IEA)
Domains: AMP-binding enzyme C-terminal domain; AMP-binding, conserved site; AMP-dependent synthetase/ligase